Curated chemical-gene interactions, Comparative Toxicogenomics Database (part 5 of 5)
Organism: Boreogadus saida

- [the compound co-treated with Ethinyl Estradiol] results in decreased expression of SLC22A16 mRNA (PMID 34015484)
- [the compound co-treated with Ethinyl Estradiol] results in decreased expression of SLC22A17 mRNA (PMID 34015484)
- [the compound co-treated with Ethinyl Estradiol] results in decreased expression of SLC25A22 mRNA (PMID 34015484)
- [the compound co-treated with Ethinyl Estradiol] results in decreased expression of SLC25A24 mRNA (PMID 34015484)
- [the compound co-treated with Ethinyl Estradiol] results in increased expression of SLC25A35 mRNA (PMID 34015484)
- [the compound co-treated with Ethinyl Estradiol] results in decreased expression of SLC25A36 mRNA (PMID 34015484)
- [the compound co-treated with Ethinyl Estradiol] results in increased expression of SLC25A38 mRNA (PMID 34015484)
- [the compound co-treated with Ethinyl Estradiol] results in decreased expression of SLC25A48 mRNA (PMID 34015484)
- [the compound co-treated with Ethinyl Estradiol] results in increased expression of SLC26A10P mRNA (PMID 34015484)
- [the compound co-treated with Ethinyl Estradiol] results in increased expression of SLC26A11 mRNA (PMID 34015484)
- [the compound co-treated with Ethinyl Estradiol] results in increased expression of SLC26A9 mRNA (PMID 34015484)
- [the compound co-treated with Ethinyl Estradiol] results in decreased expression of SLC27A6 mRNA (PMID 34015484)
- [the compound co-treated with Ethinyl Estradiol] results in decreased expression of SLC28A3 mRNA (PMID 34015484)
- [the compound co-treated with Ethinyl Estradiol] results in increased expression of SLC2A3 mRNA (PMID 34015484)
- [the compound co-treated with Ethinyl Estradiol] results in increased expression of SLC2A4 mRNA (PMID 34015484)
- [the compound co-treated with Ethinyl Estradiol] results in decreased expression of SLC2A5 mRNA (PMID 34015484)
- [the compound co-treated with Ethinyl Estradiol] results in increased expression of SLC35A3 mRNA (PMID 34015484)
- [the compound co-treated with Ethinyl Estradiol] results in decreased expression of SLC35B4 mRNA (PMID 34015484)
- [the compound co-treated with Ethinyl Estradiol] results in decreased expression of SLC35G1 mRNA (PMID 34015484)
- [the compound co-treated with Ethinyl Estradiol] results in decreased expression of SLC36A3 mRNA (PMID 34015484)
- [the compound co-treated with Ethinyl Estradiol] results in decreased expression of SLC36A4 mRNA (PMID 34015484)
- [the compound co-treated with Ethinyl Estradiol] results in decreased expression of SLC39A4 mRNA (PMID 34015484)
- [the compound co-treated with Ethinyl Estradiol] results in decreased expression of SLC40A1 mRNA (PMID 34015484)
- [the compound co-treated with Ethinyl Estradiol] results in decreased expression of SLC43A2 mRNA (PMID 34015484)
- [the compound co-treated with Ethinyl Estradiol] results in decreased expression of SLC44A2 mRNA (PMID 34015484)
- [the compound co-treated with Ethinyl Estradiol] results in decreased expression of SLC44A5 mRNA (PMID 34015484)
- [the compound co-treated with Ethinyl Estradiol] results in increased expression of SLC4A11 mRNA (PMID 34015484)
- [the compound co-treated with Ethinyl Estradiol] results in decreased expression of SLC4A7 mRNA (PMID 34015484)
- [the compound co-treated with Ethinyl Estradiol] results in increased expression of SLC5A6 mRNA (PMID 34015484)
- [the compound co-treated with Ethinyl Estradiol] results in decreased expression of SLC6A19 mRNA (PMID 34015484)
- [the compound co-treated with Ethinyl Estradiol] results in increased expression of SLC7A1 mRNA (PMID 34015484)
- [the compound co-treated with Ethinyl Estradiol] results in increased expression of SLC7A5 mRNA (PMID 34015484)
- [the compound co-treated with Ethinyl Estradiol] results in increased expression of SLC7A6 mRNA (PMID 34015484)
- [the compound co-treated with Ethinyl Estradiol] results in increased expression of SLC9A1 mRNA (PMID 34015484)
- [the compound co-treated with Ethinyl Estradiol] results in decreased expression of SLC9B1 mRNA (PMID 34015484)
- [the compound co-treated with Ethinyl Estradiol] results in increased expression of SLCO5A1 mRNA (PMID 34015484)
- [the compound co-treated with Ethinyl Estradiol] results in increased expression of SLIT1 mRNA (PMID 34015484)
- [the compound co-treated with Ethinyl Estradiol] results in increased expression of SMAD9 mRNA (PMID 34015484)
- [the compound co-treated with Ethinyl Estradiol] results in decreased expression of SMAP2 mRNA (PMID 34015484)
- [the compound co-treated with Ethinyl Estradiol] results in increased expression of SMARCB1 mRNA (PMID 34015484)
- [the compound co-treated with Ethinyl Estradiol] results in decreased expression of SMCHD1 mRNA (PMID 34015484)
- [the compound co-treated with Ethinyl Estradiol] results in increased expression of SMIM12 mRNA (PMID 34015484)
- [the compound co-treated with Ethinyl Estradiol] results in decreased expression of SMPD2 mRNA (PMID 34015484)
- [the compound co-treated with Ethinyl Estradiol] results in decreased expression of SNUPN mRNA (PMID 34015484)
- [the compound co-treated with Ethinyl Estradiol] results in decreased expression of SNX1 mRNA (PMID 34015484)
- [the compound co-treated with Ethinyl Estradiol] results in increased expression of SNX17 mRNA (PMID 34015484)
- [the compound co-treated with Ethinyl Estradiol] results in decreased expression of SNX21 mRNA (PMID 34015484)
- [the compound co-treated with Ethinyl Estradiol] results in decreased expression of SNX5 mRNA (PMID 34015484)
- [the compound co-treated with Ethinyl Estradiol] results in decreased expression of SNX8 mRNA (PMID 34015484)
- [the compound co-treated with Ethinyl Estradiol] results in decreased expression of SOAT2 mRNA (PMID 34015484)
- [the compound co-treated with Ethinyl Estradiol] results in increased expression of SOBP mRNA (PMID 34015484)
- [the compound co-treated with Ethinyl Estradiol] results in decreased expression of SOX13 mRNA (PMID 34015484)
- [the compound co-treated with Ethinyl Estradiol] results in increased expression of SOX4 mRNA (PMID 34015484)
- [the compound co-treated with Ethinyl Estradiol] results in decreased expression of SOX9 mRNA (PMID 34015484)
- [the compound co-treated with Ethinyl Estradiol] results in decreased expression of SP4 mRNA (PMID 34015484)
- [the compound co-treated with Ethinyl Estradiol] results in decreased expression of SP6 mRNA (PMID 34015484)
- [the compound co-treated with Ethinyl Estradiol] results in decreased expression of SPATA13 mRNA (PMID 34015484)
- [the compound co-treated with Ethinyl Estradiol] results in decreased expression of SPDL1 mRNA (PMID 34015484)
- [the compound co-treated with Ethinyl Estradiol] results in increased expression of SPEF2 mRNA (PMID 34015484)
- [the compound co-treated with Ethinyl Estradiol] results in decreased expression of SPEG mRNA (PMID 34015484)
- [the compound co-treated with Ethinyl Estradiol] results in decreased expression of SPIDR mRNA (PMID 34015484)
- [the compound co-treated with Ethinyl Estradiol] results in decreased expression of SPOCK2 mRNA (PMID 34015484)
- [the compound co-treated with Ethinyl Estradiol] results in decreased expression of SSH3 mRNA (PMID 34015484)
- [the compound co-treated with Ethinyl Estradiol] results in increased expression of SSPO mRNA (PMID 34015484)
- [the compound co-treated with Ethinyl Estradiol] results in decreased expression of SSTR2 mRNA (PMID 34015484)
- [the compound co-treated with Ethinyl Estradiol] results in decreased expression of SSX2IP mRNA (PMID 34015484)
- [the compound co-treated with Ethinyl Estradiol] results in increased expression of ST14 mRNA (PMID 34015484)
- [the compound co-treated with Ethinyl Estradiol] results in decreased expression of ST3GAL3 mRNA (PMID 34015484)
- [the compound co-treated with Ethinyl Estradiol] results in decreased expression of ST3GAL5 mRNA (PMID 34015484)
- [the compound co-treated with Ethinyl Estradiol] results in decreased expression of ST5 mRNA (PMID 34015484)
- [the compound co-treated with Ethinyl Estradiol] results in decreased expression of ST8SIA1 mRNA (PMID 34015484)
- [the compound co-treated with Ethinyl Estradiol] results in increased expression of STAP2 mRNA (PMID 34015484)
- [the compound co-treated with Ethinyl Estradiol] results in decreased expression of STAT4 mRNA (PMID 34015484)
- [the compound co-treated with Ethinyl Estradiol] results in increased expression of STK24 mRNA (PMID 34015484)
- [the compound co-treated with Ethinyl Estradiol] results in decreased expression of STON1-GTF2A1L mRNA (PMID 34015484)
- [the compound co-treated with Ethinyl Estradiol] results in increased expression of STOX2 mRNA (PMID 34015484)
- [the compound co-treated with Ethinyl Estradiol] results in decreased expression of STX12 mRNA (PMID 34015484)
- [the compound co-treated with Ethinyl Estradiol] results in decreased expression of STX19 mRNA (PMID 34015484)
- [the compound co-treated with Ethinyl Estradiol] results in increased expression of STXBP1 mRNA (PMID 34015484)
- [the compound co-treated with Ethinyl Estradiol] results in decreased expression of STXBP4 mRNA (PMID 34015484)
- [the compound co-treated with Ethinyl Estradiol] results in increased expression of STXBP5 mRNA (PMID 34015484)
- [the compound co-treated with Ethinyl Estradiol] results in decreased expression of STXBP6 mRNA (PMID 34015484)
- [the compound co-treated with Ethinyl Estradiol] results in increased expression of SUFU mRNA (PMID 34015484)
- [the compound co-treated with Ethinyl Estradiol] results in increased expression of SULF1 mRNA (PMID 34015484)
- [the compound co-treated with Ethinyl Estradiol] results in increased expression of SULT1C3 mRNA (PMID 34015484)
- [the compound co-treated with Ethinyl Estradiol] results in decreased expression of SUOX mRNA (PMID 34015484)
- [the compound co-treated with Ethinyl Estradiol] results in decreased expression of SURF2 mRNA (PMID 34015484)
- [the compound co-treated with Ethinyl Estradiol] results in increased expression of SYNE2 mRNA (PMID 34015484)
- [the compound co-treated with Ethinyl Estradiol] results in increased expression of SYTL2 mRNA (PMID 34015484)
- [the compound co-treated with Ethinyl Estradiol] results in decreased expression of TACR1 mRNA (PMID 34015484)
- [the compound co-treated with Ethinyl Estradiol] results in decreased expression of TAF1B mRNA (PMID 34015484)
- [the compound co-treated with Ethinyl Estradiol] results in decreased expression of TAF1C mRNA (PMID 34015484)
- [the compound co-treated with Ethinyl Estradiol] results in decreased expression of TAGAP mRNA (PMID 34015484)
- [the compound co-treated with Ethinyl Estradiol] results in increased expression of TANK mRNA (PMID 34015484)
- [the compound co-treated with Ethinyl Estradiol] results in decreased expression of TBC1D8 mRNA (PMID 34015484)
- [the compound co-treated with Ethinyl Estradiol] results in decreased expression of TCTN2 mRNA (PMID 34015484)
- [the compound co-treated with Ethinyl Estradiol] results in decreased expression of TDO2 mRNA (PMID 34015484)
- [the compound co-treated with Ethinyl Estradiol] results in increased expression of TECTA mRNA (PMID 34015484)
- [the compound co-treated with Ethinyl Estradiol] results in decreased expression of TEF mRNA (PMID 34015484)
- [the compound co-treated with Ethinyl Estradiol] results in increased expression of TENM3 mRNA (PMID 34015484)
- [the compound co-treated with Ethinyl Estradiol] results in decreased expression of TERT mRNA (PMID 34015484)
- [the compound co-treated with Ethinyl Estradiol] results in decreased expression of TFAP4 mRNA (PMID 34015484)
- [the compound co-treated with Ethinyl Estradiol] results in increased expression of TG mRNA (PMID 34015484)
- [the compound co-treated with Ethinyl Estradiol] results in increased expression of TGIF2-RAB5IF mRNA (PMID 34015484)
- [the compound co-treated with Ethinyl Estradiol] results in increased expression of TGM3 mRNA (PMID 34015484)
- [the compound co-treated with Ethinyl Estradiol] results in decreased expression of THBS1 mRNA (PMID 34015484)
- [the compound co-treated with Ethinyl Estradiol] results in increased expression of THBS2 mRNA (PMID 34015484)
- [the compound co-treated with Ethinyl Estradiol] results in increased expression of THEM5 mRNA (PMID 34015484)
- [the compound co-treated with Ethinyl Estradiol] results in increased expression of THEM6 mRNA (PMID 34015484)
- [the compound co-treated with Ethinyl Estradiol] results in increased expression of THRA mRNA (PMID 34015484)
- [the compound co-treated with Ethinyl Estradiol] results in decreased expression of THTPA mRNA (PMID 34015484)
- [the compound co-treated with Ethinyl Estradiol] results in increased expression of TIMMDC1 mRNA (PMID 34015484)
- [the compound co-treated with Ethinyl Estradiol] results in decreased expression of TIMP2 mRNA (PMID 34015484)
- [the compound co-treated with Ethinyl Estradiol] results in increased expression of TIPARP mRNA (PMID 34015484)
- [the compound co-treated with Ethinyl Estradiol] results in decreased expression of TJP3 mRNA (PMID 34015484)
- [the compound co-treated with Ethinyl Estradiol] results in decreased expression of TLCD4 mRNA (PMID 34015484)
- [the compound co-treated with Ethinyl Estradiol] results in decreased expression of TLE3 mRNA (PMID 34015484)
- [the compound co-treated with Ethinyl Estradiol] results in increased expression of TLL1 mRNA (PMID 34015484)
- [the compound co-treated with Ethinyl Estradiol] results in decreased expression of TLN2 mRNA (PMID 34015484)
- [the compound co-treated with Ethinyl Estradiol] results in decreased expression of TLR7 mRNA (PMID 34015484)
- [the compound co-treated with Ethinyl Estradiol] results in decreased expression of TM4SF4 mRNA (PMID 34015484)
- [the compound co-treated with Ethinyl Estradiol] results in decreased expression of TMEM117 mRNA (PMID 34015484)
- [the compound co-treated with Ethinyl Estradiol] results in decreased expression of TMEM120B mRNA (PMID 34015484)
- [the compound co-treated with Ethinyl Estradiol] results in increased expression of TMEM131 mRNA (PMID 34015484)
- [the compound co-treated with Ethinyl Estradiol] results in decreased expression of TMEM135 mRNA (PMID 34015484)
- [the compound co-treated with Ethinyl Estradiol] results in increased expression of TMEM145 mRNA (PMID 34015484)
- [the compound co-treated with Ethinyl Estradiol] results in decreased expression of TMEM179B mRNA (PMID 34015484)
- [the compound co-treated with Ethinyl Estradiol] results in decreased expression of TMEM184B mRNA (PMID 34015484)
- [the compound co-treated with Ethinyl Estradiol] results in increased expression of TMEM208 mRNA (PMID 34015484)
- [the compound co-treated with Ethinyl Estradiol] results in decreased expression of TMEM222 mRNA (PMID 34015484)
- [the compound co-treated with Ethinyl Estradiol] results in increased expression of TMEM223 mRNA (PMID 34015484)
- [the compound co-treated with Ethinyl Estradiol] results in decreased expression of TMEM268 mRNA (PMID 34015484)
- [the compound co-treated with Ethinyl Estradiol] results in decreased expression of TMEM45B mRNA (PMID 34015484)
- [the compound co-treated with Ethinyl Estradiol] results in increased expression of TMEM64 mRNA (PMID 34015484)
- [the compound co-treated with Ethinyl Estradiol] results in decreased expression of TMEM86B mRNA (PMID 34015484)
- [the compound co-treated with Ethinyl Estradiol] results in increased expression of TMEM91 mRNA (PMID 34015484)
- [the compound co-treated with Ethinyl Estradiol] results in decreased expression of TMEM98 mRNA (PMID 34015484)
- [the compound co-treated with Ethinyl Estradiol] results in decreased expression of TMPRSS9 mRNA (PMID 34015484)
- [the compound co-treated with Ethinyl Estradiol] results in increased expression of TMX2-CTNND1 mRNA (PMID 34015484)
- [the compound co-treated with Ethinyl Estradiol] results in increased expression of TNF mRNA (PMID 34015484)
- [the compound co-treated with Ethinyl Estradiol] results in increased expression of TNFAIP3 mRNA (PMID 34015484)
- [the compound co-treated with Ethinyl Estradiol] results in decreased expression of TNFRSF19 mRNA (PMID 34015484)
- [the compound co-treated with Ethinyl Estradiol] results in increased expression of TNNI3K mRNA (PMID 34015484)
- [the compound co-treated with Ethinyl Estradiol] results in increased expression of TNNT3 mRNA (PMID 34015484)
- [the compound co-treated with Ethinyl Estradiol] results in decreased expression of TNRC6C mRNA (PMID 34015484)
- [the compound co-treated with Ethinyl Estradiol] results in decreased expression of TOM1 mRNA (PMID 34015484)
- [the compound co-treated with Ethinyl Estradiol] results in decreased expression of TOM1L2 mRNA (PMID 34015484)
- [the compound co-treated with Ethinyl Estradiol] results in decreased expression of TP53BP1 mRNA (PMID 34015484)
- [the compound co-treated with Ethinyl Estradiol] results in increased expression of TP53I11 mRNA (PMID 34015484)
- [the compound co-treated with Ethinyl Estradiol] results in decreased expression of TP53INP1 mRNA (PMID 34015484)
- [the compound co-treated with Ethinyl Estradiol] results in increased expression of TP63 mRNA (PMID 34015484)
- [the compound co-treated with Ethinyl Estradiol] results in decreased expression of TP73 mRNA (PMID 34015484)
- [the compound co-treated with Ethinyl Estradiol] results in decreased expression of TPPP3 mRNA (PMID 34015484)
- [the compound co-treated with Ethinyl Estradiol] results in increased expression of TRAPPC12 mRNA (PMID 34015484)
- [the compound co-treated with Ethinyl Estradiol] results in increased expression of TRIB2 mRNA (PMID 34015484)
- [the compound co-treated with Ethinyl Estradiol] results in decreased expression of TRIM35 mRNA (PMID 34015484)
- [the compound co-treated with Ethinyl Estradiol] results in decreased expression of TRIT1 mRNA (PMID 34015484)
- [the compound co-treated with Ethinyl Estradiol] results in decreased expression of TRMT2B mRNA (PMID 34015484)
- [the compound co-treated with Ethinyl Estradiol] results in increased expression of TRPC7 mRNA (PMID 34015484)
- [the compound co-treated with Ethinyl Estradiol] results in decreased expression of TRPM6 mRNA (PMID 34015484)
- [the compound co-treated with Ethinyl Estradiol] results in increased expression of TRPV1 mRNA (PMID 34015484)
- [the compound co-treated with Ethinyl Estradiol] results in increased expression of TRPV4 mRNA (PMID 34015484)
- [the compound co-treated with Ethinyl Estradiol] results in increased expression of TSC22D3 mRNA (PMID 34015484)
- [the compound co-treated with Ethinyl Estradiol] results in increased expression of TSFM mRNA (PMID 34015484)
- [the compound co-treated with Ethinyl Estradiol] results in increased expression of TSPAN33 mRNA (PMID 34015484)
- [the compound co-treated with Ethinyl Estradiol] results in decreased expression of TSPAN5 mRNA (PMID 34015484)
- [the compound co-treated with Ethinyl Estradiol] results in decreased expression of TSPAN7 mRNA (PMID 34015484)
- [the compound co-treated with Ethinyl Estradiol] results in increased expression of TTBK2 mRNA (PMID 34015484)
- [the compound co-treated with Ethinyl Estradiol] results in increased expression of TTC8 mRNA (PMID 34015484)
- [the compound co-treated with Ethinyl Estradiol] results in increased expression of TTYH1 mRNA (PMID 34015484)
- [the compound co-treated with Ethinyl Estradiol] results in decreased expression of TUBG1 mRNA (PMID 34015484)
- [the compound co-treated with Ethinyl Estradiol] results in decreased expression of TXNIP mRNA (PMID 34015484)
- [the compound co-treated with Ethinyl Estradiol] results in decreased expression of UCP1 mRNA (PMID 34015484)
- [the compound co-treated with Ethinyl Estradiol] results in increased expression of UCP2 mRNA (PMID 34015484)
- [the compound co-treated with Ethinyl Estradiol] results in decreased expression of UGDH mRNA (PMID 34015484)
- [the compound co-treated with Ethinyl Estradiol] results in decreased expression of UGP2 mRNA (PMID 34015484)
- [the compound co-treated with Ethinyl Estradiol] results in decreased expression of UGT1A8 mRNA (PMID 34015484)
- [the compound co-treated with Ethinyl Estradiol] results in decreased expression of UGT8 mRNA (PMID 34015484)
- [the compound co-treated with Ethinyl Estradiol] results in decreased expression of ULK1 mRNA (PMID 34015484)
- [the compound co-treated with Ethinyl Estradiol] results in decreased expression of ULK3 mRNA (PMID 34015484)
- [the compound co-treated with Ethinyl Estradiol] results in increased expression of UMPS mRNA (PMID 34015484)
- [the compound co-treated with Ethinyl Estradiol] results in decreased expression of UNC119B mRNA (PMID 34015484)
- [the compound co-treated with Ethinyl Estradiol] results in decreased expression of USH1C mRNA (PMID 34015484)
- [the compound co-treated with Ethinyl Estradiol] results in increased expression of USP21 mRNA (PMID 34015484)
- [the compound co-treated with Ethinyl Estradiol] results in increased expression of USP31 mRNA (PMID 34015484)
- [the compound co-treated with Ethinyl Estradiol] results in increased expression of USP53 mRNA (PMID 34015484)
- [the compound co-treated with Ethinyl Estradiol] results in increased expression of UTP20 mRNA (PMID 34015484)
- [the compound co-treated with Ethinyl Estradiol] results in increased expression of VAMP8 mRNA (PMID 34015484)
- [the compound co-treated with Ethinyl Estradiol] results in increased expression of VARS1 mRNA (PMID 34015484)
- [the compound co-treated with Ethinyl Estradiol] results in decreased expression of VASH1 mRNA (PMID 34015484)
- [the compound co-treated with Ethinyl Estradiol] results in increased expression of VAT1L mRNA (PMID 34015484)
- [the compound co-treated with Ethinyl Estradiol] results in increased expression of VEGFA mRNA (PMID 34015484)
- [the compound co-treated with Ethinyl Estradiol] results in increased expression of VGLL4 mRNA (PMID 34015484)
- [the compound co-treated with Ethinyl Estradiol] results in increased expression of VMP1 mRNA (PMID 34015484)
- [the compound co-treated with Ethinyl Estradiol] results in decreased expression of VPS9D1 mRNA (PMID 34015484)
- [the compound co-treated with Ethinyl Estradiol] results in increased expression of WDR35 mRNA (PMID 34015484)
- [the compound co-treated with Ethinyl Estradiol] results in increased expression of WDR47 mRNA (PMID 34015484)
- [the compound co-treated with Ethinyl Estradiol] results in increased expression of WLS mRNA (PMID 34015484)
- [the compound co-treated with Ethinyl Estradiol] results in decreased expression of WNK2 mRNA (PMID 34015484)
- [the compound co-treated with Ethinyl Estradiol] results in increased expression of WNT5A mRNA (PMID 34015484)
- [the compound co-treated with Ethinyl Estradiol] results in decreased expression of WNT5B mRNA (PMID 34015484)
- [the compound co-treated with Ethinyl Estradiol] results in decreased expression of WWOX mRNA (PMID 34015484)
- [the compound co-treated with Ethinyl Estradiol] results in decreased expression of XPR1 mRNA (PMID 34015484)
- [the compound co-treated with Ethinyl Estradiol] results in increased expression of XYLT1 mRNA (PMID 34015484)
- [the compound co-treated with Ethinyl Estradiol] results in increased expression of XYLT2 mRNA (PMID 34015484)
- [the compound co-treated with Ethinyl Estradiol] results in increased expression of YAP1 mRNA (PMID 34015484)
- [the compound co-treated with Ethinyl Estradiol] results in increased expression of YJEFN3 mRNA (PMID 34015484)
- [the compound co-treated with Ethinyl Estradiol] results in increased expression of YPEL1 mRNA (PMID 34015484)
- [the compound co-treated with Ethinyl Estradiol] results in decreased expression of YPEL3 mRNA (PMID 34015484)
- [the compound co-treated with Ethinyl Estradiol] results in decreased expression of ZAP70 mRNA (PMID 34015484)
- [the compound co-treated with Ethinyl Estradiol] results in decreased expression of ZBTB16 mRNA (PMID 34015484)
- [the compound co-treated with Ethinyl Estradiol] results in decreased expression of ZBTB20 mRNA (PMID 34015484)
- [the compound co-treated with Ethinyl Estradiol] results in increased expression of ZBTB40 mRNA (PMID 34015484)
- [the compound co-treated with Ethinyl Estradiol] results in increased expression of ZBTB7B mRNA (PMID 34015484)
- [the compound co-treated with Ethinyl Estradiol] affects the expression of ZC3H12A mRNA (PMID 34015484)
- [the compound co-treated with Ethinyl Estradiol] results in decreased expression of ZC3H6 mRNA (PMID 34015484)
- [the compound co-treated with Ethinyl Estradiol] results in decreased expression of ZCCHC24 mRNA (PMID 34015484)
- [the compound co-treated with Ethinyl Estradiol] affects the expression of ZDHHC12 mRNA (PMID 34015484)
- [the compound co-treated with Ethinyl Estradiol] results in decreased expression of ZDHHC8 mRNA (PMID 34015484)
- [the compound co-treated with Ethinyl Estradiol] results in increased expression of ZFTRAF1 mRNA (PMID 34015484)
- [the compound co-treated with Ethinyl Estradiol] results in decreased expression of ZFYVE9 mRNA (PMID 34015484)
- [the compound co-treated with Ethinyl Estradiol] results in decreased expression of ZNF362 mRNA (PMID 34015484)
- [the compound co-treated with Ethinyl Estradiol] results in decreased expression of ZNF366 mRNA (PMID 34015484)
- [the compound co-treated with Ethinyl Estradiol] results in increased expression of ZNF367 mRNA (PMID 34015484)
- [the compound co-treated with Ethinyl Estradiol] results in increased expression of ZNF385C mRNA (PMID 34015484)
- [the compound co-treated with Ethinyl Estradiol] results in increased expression of ZNF503 mRNA (PMID 34015484)
- [the compound co-treated with Ethinyl Estradiol] results in increased expression of ZNF608 mRNA (PMID 34015484)
- [the compound co-treated with Ethinyl Estradiol] results in decreased expression of ZNF618 mRNA (PMID 34015484)
- [the compound co-treated with Ethinyl Estradiol] results in increased expression of ZNF703 mRNA (PMID 34015484)
- [the compound co-treated with Ethinyl Estradiol] results in decreased expression of ZNF710 mRNA (PMID 34015484)
- [the compound co-treated with Ethinyl Estradiol] results in decreased expression of ZNF827 mRNA (PMID 34015484)
- [the compound co-treated with Ethinyl Estradiol] results in increased expression of ZNFX1 mRNA (PMID 34015484)
- [the compound co-treated with Ethinyl Estradiol] results in decreased expression of ZNRF3 mRNA (PMID 34015484)
- [the compound co-treated with Ethinyl Estradiol] results in increased expression of ZP3 mRNA (PMID 34015484)
- [the compound co-treated with Ethinyl Estradiol] results in increased expression of ZP4 mRNA (PMID 34015484)
- [the compound co-treated with Ethinyl Estradiol] results in increased expression of ZRANB1 mRNA (PMID 34015484)

Compound: Benzo(a)pyrene (MeSH D001564)
